Relations of Homo sapiens TRAPPC1 in Comparative Toxicogenomics Database, through Pathway Commons
Gene-to-gene relations here were derived automatically, often by joining two papers through a shared chemical. They need not mean that one gene acts on the other.

TRAPPC1 has its expression controlled by INS [PMID 28628672]; NAT10 [PMID 35877022].
TRAPPC1 is affected by 3-isobutyl-1-methyl-7H-xanthine [PMID 28628672]; N(alpha)-methyl-L-tryptophan [PMID 31054353]; Resveratrol [PMID 23557933]; benzo[a]pyrene diol epoxide I [PMID 20018196]; bisphenol F [PMID 28628672]; cadmium atom [PMID 35301059]; cyclosporin A [PMID 20106945, 25562108, 27989131]; dexamethasone [PMID 28628672]; doxorubicin [PMID 29803840]; indometacin [PMID 28628672]; ivermectin [PMID 32959892]; paracetamol [PMID 22230336]; sodium arsenite [PMID 29361514, 34032870]; tunicamycin [PMID 22378314]; valproic acid [PMID 23179753, 25979313, 28001369, 29154799].